Organism: Escherichia coli
Category: Protein Pathway / Gene Regulatory; Cellular Response

Steps
1. RNA polymerase sigma 70 (rpoC, rpoB, rpoA, rpoD) => RNA polymerase sigma 70 (rpoC, rpoB, rpoA, rpoD) (the change is not specified)
2. RNA polymerase sigma 70 (rpoC, rpoB, rpoA, rpoD) => Promoter + RNA polymerase sigma 70 (rpoC, rpoB, rpoA, rpoD)
3. Transcriptional regulatory protein PhoP (phoP) + PhoQ sensory histidine kinase - phosphorylated (phoQ) => Transcriptional regulatory protein PhoP (phoP)

Proteins
Sensor protein phoQ (phoQ, P23837); DNA-directed RNA polymerase subunit beta (rpoB, P0A8V2); DNA-directed RNA polymerase subunit beta' (rpoC, P0A8T7); Transcriptional regulatory protein PhoP (phoP, P23836); RNA polymerase, sigma 70 (sigma D) factor (rpoD, P00579); DNA-directed RNA polymerase subunit alpha (rpoA, P0A7Z4)

Summary
The metBL operon in E. coli contains two genes that encode proteins involved in the biosynthesis of methionine. The operon has known repressors, as well as a known activator. The operon can be activated by the binding of the activated transcriptional regulatory protein PhoP-phosphate complex to the PhoP binding site upstream of the promoter. The PhoP-phosphate complex is formed in a phosphorylation reaction where the sensor protein PhoQ donates its phosphate group to PhoP. The binding of the PhoP complex helps with recruitment of RNA polymerase, initiating transcription of the operon. The repressor of the operon is the Met repressor MetJ, which binds upstream of both the promoter and PhoP binding site. It can bind to multiple sites in this region, and repressor proteins interact with each other. When this interaction occurs, the Met repressor proteins form and bind to the operator of the operon, preventing RNA polymerase from binding and preventing transcription. The first gene in the operator, metB, encodes cystathionine gamma-synthase, an enzyme that catalyzes the formation of L,L-cystathionine and succinate from L-cysteine and O-succinyl-L-homomserine, as part of the de novo biosynthesis of L-methionine pathway. The second and final gene, metL, encodes bifunctional aspartokinase/homoserine dehydrogenase 2, four molecules of which form a complex with four molecules of bifunctional aspartokinase/homoserine dehydrogenase 1. This complex catalyzes the formation of L-aspartate 4-semialdehyde from L-homoserine, using NADP as a cofactor. This reaction is used as a part of the L-methionine biosynthesis pathway, as well as L-lysine and L-threonine biosynthesis pathways.

References
PMID 23690622, PMID 22223481, PMID 6086586, PMID 14529615, PMID 2419307, PMID 11448880, PMID 16515535, PMID 15883881, PMID 6361020, PMID 8346018, PMID 9278503, PMID 6298218, PMID 7003595, PMID 390305, PMID 1729240, PMID 1530848, PMID 8905232, PMID 6094549, PMID 2141834

Pathway: Operon: Methionine Biosynthesis (SMP0002246, PW002314)